Curated chemical-gene interactions, Comparative Toxicogenomics Database (part 1 of 2)
Organism: Gallus gallus

The compound results in decreased expression of protein:
- AARS1, ACAA2, ACADL, ACADSB, ACAT1, ACSF2, ACSL1, ACSS3, ADK, ADSL, AGL, AGXT2, AHCY, AIFM1, AKR1D1, ALB, ALDH18A1, ALDH6A1, ALDH7A1, ALDH8A1, ALG12, AMDHD1, ANXA6, ATP5H, ATP5J, ATP5O, ATP5PB, AUH, BPHL, BSG, CAT, CBR3, CBS, CES1L2, COMTD1, COX7B, CPT2, CRYZ, CTH, CYP1A2, CYP2AC1, CYP4F11, CYP51A1, DAB2, DBT, DECR1, DHFR, DHRS4, DMGDH, DPYS, ECH1, ECHS1, ETFDH, FABP1, FAH, FBP1, FGB, FGG, FTCD, GAA2, GAMT, GANC, GAPDH, GATM, GBE1, GC, GCAT, GGACT, GLDC, GLUL, GNMT, GPI, GPX4, GRHPR, GSTA4, GSTK1, GSTM2, GYS2, HAAO, HADH, HAO1, HBAA, HBAD, HGD, HMGCS1, HMGCS2, HNMT, HPD, HPGDS, HSD17B10, HSD17B11, HSDL2, IARS, IDH1, IDH2, IDH3B, INF2, IQGAP2, IVD, KMO, LCP1, LDHA, LDHB, LNAT, LOXL4, LRPPRC, MAOB, MAT1A, MCCC2, MDH1, ME1, MPST, MSRB1, MT4, MTHFD1, MTHFD1L, NADK2, NDUFA10, NDUFA12, NDUFA7, NDUFA9, NDUFS8, NDUFV1, NIPSNAP1, NIPSNAP3A, NPEPL1, NT5DC4, PAH, PBLD, PCCB, PDHA2, PDHB, PDIA4, PDK3, PDK4, PGK2, PGM1, PGM2, PMM2, PPA2, PRPS2, PTGR1, QDPR, RMDN1, RPL23A, RPL24, RPLP0, RPS2, RPS3A, SCARI94 (PMID 33348051)
- SDHA, SDHB, SNF8, SNX8, STAB1, SUCLG2, SULT, TARS, TBCA, TKFC, TPI1, TST, UGGT1, UPB1, UQCRC1, UQCRC2, UQCRFS1, UROC1, VNN1, VTN, ZNF598 (PMID 33348051)

The compound results in increased expression of protein:
- ABCB11, ACAA1, ACACA, ACSL5, ACTR2, ADPGK, AFG3L2, AHNAK2, AHSA1, AIMP1, AKR1B10, ALDH1A1, ALDOC, ANK3, ANXA13, ANXA2, ANXA4, ANXA5, APOA4, ARPC4, ASS1, ATOX1, ATP8B4, ATXN2L, BASP1, C7, CAPG, CARMIL1, CCT6A, CCT7, CDA, COL12A1, COL4A1, COL4A2, COL5A1, COPS8, COX2, CRAT, CRMP1, CRYM, CSRP1, CTTN, DAD1, DARS, DES, DHRS7, DMAP1, DPY30, DPYSL3, DYNC1H1, EEF1D, EEF2, EIF1AD, EIF2B2, EIF3B, EIF3L, EIF4A2, ENG, EPHX2, EZR, FABP7, FBLN5, FBN1, FBXO22, FHL2, FLNA, FLNB, FMNL1, FMO3, FN1, FTH1, GAR1, GCLC, GDPD1, GSTT1L, HECTD1, HKDC1, HNRNPK, HOGA1, HSD17B12, HSP70, HSP90AA1, HSPA4, HSPG2, IGSF9, KRT24, KRT40, KRT7, LAD1, LAP3, LCMT1, LIMA1, LIMS2, LMNA, LPP, LRP1, LSM4, LSP1P1, LSS, LUM, LYN, MARCKS, MAVS, MFF, MGST3, MIA2, MTM1, MYH10, MYH9, MYL6, NAMPTP1, NARS, NF1, NID1, NME2, NUBPL, NUMB, NUP205, PA2G4, PAICS, PARP1, PCK1, PDCD10, PDPK1, PEF1, PHKA1, PLBD1, PLCB1, PLEKHA5, PLIN2, PLPP3, PLXNB2, PODXL, POR, PRPF4B, PSME3, RAB1B, RAD50, RIPK1, RIPK2, RPL7, RRM1, S100A6, SAMM50, SEPTIN7, SERPINH1, SLC25A11, SLC25A20, SPECC1L, STX12 (PMID 33348051)
- SUCLA2, SYAP1, TCERG1, TCP1, TKTL1, TM9SF4, TPT1, TRIO, TXNDC17, UGP2, USP19, UTP4, VCL, VIM, WASL, WDR37, WDR43, YTHDF3 (PMID 33348051)

The compound results in increased expression of mRNA:
- CYP1A1, CYP1A2, CYP2C23A, CYP3A4 (PMID 29327633)
- CASP3, TMBIM1 (PMID 25261862)
- HSPB1 (PMID 34116104)

The compound results in decreased expression of mRNA:
- EPHX1, GSTA3, GSTA4 (PMID 29327633)
- GPX1, TF (PMID 34116104)
- BCL2 (PMID 25261862)

The compound deficiency results in decreased expression of mRNA:
- DIO2, SELENOI, SELENOK (PMID 34116104)

The compound results in decreased activity of protein:
- GPX1, SOD1 (PMID 29327633)

The compound results in increased activity of protein:
- GPT (PMID 33348051)

Interactions in context:
- [the compound co-treated with Selenium deficiency] results in decreased expression of AARS1 protein (PMID 33348051)
- [the compound co-treated with Selenium deficiency] results in increased expression of AARS2 protein (PMID 33348051)
- [the compound co-treated with Selenium deficiency] results in increased expression of ABCB11 protein (PMID 33348051)
- [the compound co-treated with Selenium deficiency] results in increased expression of ABCC2 protein (PMID 33348051)
- [the compound co-treated with Selenium deficiency] results in increased expression of ACAA1 protein (PMID 33348051)
- [the compound co-treated with Selenium deficiency] results in decreased expression of ACAA2 protein (PMID 33348051)
- [the compound co-treated with Selenium deficiency] results in increased expression of ACACA protein (PMID 33348051)
- [the compound co-treated with Selenium deficiency] results in decreased expression of ACADL protein (PMID 33348051)
- [the compound co-treated with Selenium deficiency] results in decreased expression of ACADSB protein (PMID 33348051)
- [the compound co-treated with Selenium deficiency] results in decreased expression of ACAT1 protein (PMID 33348051)
- [the compound co-treated with Selenium deficiency] results in decreased expression of ACSF2 protein (PMID 33348051)
- [the compound co-treated with Selenium deficiency] results in decreased expression of ACSL1 protein (PMID 33348051)
- [Selenium deficiency co-treated with the compound] results in increased expression of ACSL4 mRNA (PMID 34116104)
- [the compound co-treated with Selenium deficiency] results in increased expression of ACSM5 protein (PMID 33348051)
- [the compound co-treated with Selenium deficiency] results in decreased expression of ACSS3 protein (PMID 33348051)
- [the compound co-treated with Selenium deficiency] results in increased expression of ACTR2 protein (PMID 33348051)
- [the compound co-treated with Selenium deficiency] results in decreased expression of ADK protein (PMID 33348051)
- [the compound co-treated with Selenium deficiency] results in increased expression of ADPGK protein (PMID 33348051)
- [the compound co-treated with Selenium deficiency] results in decreased expression of ADSL protein (PMID 33348051)
- [the compound co-treated with Selenium deficiency] results in increased expression of AFG3L2 protein (PMID 33348051)
- [the compound co-treated with Selenium deficiency] results in decreased expression of AGL protein (PMID 33348051)
- [the compound co-treated with Selenium deficiency] results in decreased expression of AGMAT protein (PMID 33348051)
- [the compound co-treated with Selenium deficiency] results in increased expression of AGO3 protein (PMID 33348051)
- [the compound co-treated with Selenium deficiency] results in decreased expression of AGXT2 protein (PMID 33348051)
- [the compound co-treated with Selenium deficiency] results in decreased expression of AHCY protein (PMID 33348051)
- [the compound co-treated with Selenium deficiency] results in increased expression of AHNAK2 protein (PMID 33348051)
- [the compound co-treated with Selenium deficiency] results in increased expression of AHSA1 protein (PMID 33348051)
- [the compound co-treated with Selenium deficiency] results in increased expression of AIMP1 protein (PMID 33348051)
- [the compound co-treated with Selenium deficiency] results in increased expression of AKR1B10 protein (PMID 33348051)
- [the compound co-treated with Selenium deficiency] results in decreased expression of AKR1D1 protein (PMID 33348051)
- [the compound co-treated with Selenium deficiency] results in increased expression of ALAS1 protein (PMID 33348051)
- [Selenium deficiency co-treated with the compound] results in decreased expression of ALB protein (PMID 33348051)
- [the compound co-treated with Selenium deficiency] results in decreased expression of ALDH18A1 protein (PMID 33348051)
- [the compound co-treated with Selenium deficiency] results in increased expression of ALDH1A1 protein (PMID 33348051)
- [the compound co-treated with Selenium deficiency] results in decreased expression of ALDH6A1 protein (PMID 33348051)
- [the compound co-treated with Selenium deficiency] results in decreased expression of ALDH7A1 protein (PMID 33348051)
- [the compound co-treated with Selenium deficiency] results in decreased expression of ALDH8A1 protein (PMID 33348051)
- [the compound co-treated with Selenium deficiency] results in decreased expression of ALDH9A1 protein (PMID 33348051)
- [the compound co-treated with Selenium deficiency] results in increased expression of ALDOC protein (PMID 33348051)
- [the compound co-treated with Selenium deficiency] results in decreased expression of ALG12 protein (PMID 33348051)
- [the compound co-treated with Selenium deficiency] results in decreased expression of AMDHD1 protein (PMID 33348051)
- [the compound co-treated with Selenium deficiency] results in increased expression of ANK3 protein (PMID 33348051)
- [the compound co-treated with Selenium deficiency] results in increased expression of ANXA13 protein (PMID 33348051)
- [the compound co-treated with Selenium deficiency] results in increased expression of ANXA2 protein (PMID 33348051)
- [the compound co-treated with Selenium deficiency] results in increased expression of ANXA4 protein (PMID 33348051)
- [the compound co-treated with Selenium deficiency] results in increased expression of ANXA5 protein (PMID 33348051)
- [the compound co-treated with Selenium deficiency] results in increased expression of AP3B1 protein (PMID 33348051)
- [the compound co-treated with Selenium deficiency] results in decreased expression of APOA4 protein (PMID 33348051)
- [the compound co-treated with Selenium deficiency] results in increased expression of ARPC4 protein (PMID 33348051)
- [the compound co-treated with Selenium deficiency] results in decreased expression of ASCC2 protein (PMID 33348051)
- [the compound co-treated with Selenium deficiency] results in increased expression of ASS1 protein (PMID 33348051)
- [the compound co-treated with Selenium deficiency] results in increased expression of ATOX1 protein (PMID 33348051)
- [the compound co-treated with Selenium deficiency] results in decreased expression of ATP5H protein (PMID 33348051)
- [the compound co-treated with Selenium deficiency] results in decreased expression of ATP5J protein (PMID 33348051)
- [the compound co-treated with Selenium deficiency] results in decreased expression of ATP5O protein (PMID 33348051)
- [the compound co-treated with Selenium deficiency] results in decreased expression of ATP5PB protein (PMID 33348051)
- [the compound co-treated with Selenium deficiency] results in increased expression of ATP8B4 protein (PMID 33348051)
- [the compound co-treated with Selenium deficiency] results in increased expression of ATXN2L protein (PMID 33348051)
- [the compound co-treated with Selenium deficiency] results in decreased expression of AUH protein (PMID 33348051)
- [the compound co-treated with Selenium deficiency] results in increased expression of BASP1 protein (PMID 33348051)
- Sodium Selenite inhibits the reaction [the compound results in decreased expression of BCL2 mRNA] (PMID 25261862)
- [the compound co-treated with Selenium deficiency] results in decreased expression of BPHL protein (PMID 33348051)
- [the compound co-treated with Selenium deficiency] results in decreased expression of BSG protein (PMID 33348051)
- [the compound co-treated with Selenium deficiency] results in increased expression of C7 protein (PMID 33348051)
- [the compound co-treated with Selenium deficiency] results in increased expression of CAPG protein (PMID 33348051)
- [the compound co-treated with Selenium deficiency] results in increased expression of CARMIL1 protein (PMID 33348051)
- Sodium Selenite inhibits the reaction [the compound results in increased expression of CASP3 mRNA] (PMID 25261862)
- [the compound co-treated with Selenium deficiency] results in decreased expression of CBR3 protein (PMID 33348051)
- [the compound co-treated with Selenium deficiency] results in decreased expression of CBS protein (PMID 33348051)
- [the compound co-treated with Selenium deficiency] results in increased expression of CCT6A protein (PMID 33348051)
- [the compound co-treated with Selenium deficiency] results in increased expression of CCT7 protein (PMID 33348051)
- [the compound co-treated with Selenium deficiency] results in increased expression of CLTC protein (PMID 33348051)
- [the compound co-treated with Selenium deficiency] results in increased expression of COL12A1 protein (PMID 33348051)
- [the compound co-treated with Selenium deficiency] results in increased expression of COL4A1 protein (PMID 33348051)
- [the compound co-treated with Selenium deficiency] results in increased expression of COL4A2 protein (PMID 33348051)
- [the compound co-treated with Selenium deficiency] results in increased expression of COL5A1 protein (PMID 33348051)
- [the compound co-treated with Selenium deficiency] results in decreased expression of COMTD1 protein (PMID 33348051)
- [the compound co-treated with Selenium deficiency] results in increased expression of COPA protein (PMID 33348051)
- [the compound co-treated with Selenium deficiency] results in increased expression of COPS8 protein (PMID 33348051)
- [the compound co-treated with Selenium deficiency] results in decreased expression of COX2 protein (PMID 33348051)
- [the compound co-treated with Selenium deficiency] results in decreased expression of COX4I1 protein (PMID 33348051)
- [the compound co-treated with Selenium deficiency] results in decreased expression of COX7B protein (PMID 33348051)
- [the compound co-treated with Selenium deficiency] results in decreased expression of CPT1A protein (PMID 33348051)
- [the compound co-treated with Selenium deficiency] results in decreased expression of CPT2 protein (PMID 33348051)
- [the compound co-treated with Selenium deficiency] results in increased expression of CRAT protein (PMID 33348051)
- [the compound co-treated with Selenium deficiency] results in increased expression of CRMP1 protein (PMID 33348051)
- [the compound co-treated with Selenium deficiency] results in increased expression of CRYM protein (PMID 33348051)
- [the compound co-treated with Selenium deficiency] results in decreased expression of CRYZ protein (PMID 33348051)
- [the compound co-treated with Selenium deficiency] results in increased expression of CSRP1 protein (PMID 33348051)
- [the compound co-treated with Selenium deficiency] results in decreased expression of CTH protein (PMID 33348051)
- [the compound co-treated with Selenium deficiency] results in increased expression of CTTN protein (PMID 33348051)
- [the compound co-treated with Selenium deficiency] results in decreased expression of CYP1A2 protein (PMID 33348051)
- [the compound co-treated with Selenium deficiency] results in decreased expression of CYP2AC1 protein (PMID 33348051)
- [the compound co-treated with Selenium deficiency] results in decreased expression of CYP3A5 protein (PMID 33348051)
- [the compound co-treated with Selenium deficiency] results in decreased expression of CYP4B7 protein (PMID 33348051)
- [the compound co-treated with Selenium deficiency] results in decreased expression of CYP4F11 protein (PMID 33348051)
- [the compound co-treated with Selenium deficiency] results in decreased expression of DAB2 protein (PMID 33348051)
- [the compound co-treated with Selenium deficiency] results in increased expression of DAD1 protein (PMID 33348051)
- [the compound co-treated with Selenium deficiency] results in increased expression of DARS protein (PMID 33348051)
- [the compound co-treated with Selenium deficiency] results in decreased expression of DBT protein (PMID 33348051)
- [the compound co-treated with Selenium deficiency] results in decreased expression of DDOST protein (PMID 33348051)
- [the compound co-treated with Selenium deficiency] results in decreased expression of DECR1 protein (PMID 33348051)
- [the compound co-treated with Selenium deficiency] results in increased expression of DES protein (PMID 33348051)
- [the compound co-treated with Selenium deficiency] results in decreased expression of DHFR protein (PMID 33348051)
- [the compound co-treated with Selenium deficiency] results in decreased expression of DHRS4 protein (PMID 33348051)
- [Selenium deficiency co-treated with the compound] results in decreased expression of DIO2 mRNA (PMID 34116104)
- [the compound co-treated with Selenium deficiency] results in increased expression of DMAP1 protein (PMID 33348051)
- [the compound co-treated with Selenium deficiency] results in decreased expression of DMGDH protein (PMID 33348051)
- [the compound co-treated with Selenium deficiency] results in increased expression of DPY30 protein (PMID 33348051)
- [the compound co-treated with Selenium deficiency] results in decreased expression of DPYS protein (PMID 33348051)
- [the compound co-treated with Selenium deficiency] results in increased expression of DPYSL3 protein (PMID 33348051)
- [the compound co-treated with Selenium deficiency] results in increased expression of DYNC1H1 protein (PMID 33348051)
- [the compound co-treated with Selenium deficiency] results in decreased expression of ECH1 protein (PMID 33348051)
- [the compound co-treated with Selenium deficiency] results in decreased expression of ECHS1 protein (PMID 33348051)
- [the compound co-treated with Selenium deficiency] results in increased expression of EEF1D protein (PMID 33348051)
- [the compound co-treated with Selenium deficiency] results in increased expression of EEF2 protein (PMID 33348051)
- [the compound co-treated with Selenium deficiency] results in increased expression of EIF1AD protein (PMID 33348051)
- [the compound co-treated with Selenium deficiency] results in increased expression of EIF2B2 protein (PMID 33348051)
- [the compound co-treated with Selenium deficiency] results in increased expression of EIF3B protein (PMID 33348051)
- [the compound co-treated with Selenium deficiency] results in increased expression of EIF3L protein (PMID 33348051)
- [the compound co-treated with Selenium deficiency] results in increased expression of EIF4A2 protein (PMID 33348051)
- [the compound co-treated with Selenium deficiency] results in increased expression of ENG protein (PMID 33348051)
- [the compound co-treated with Selenium deficiency] results in increased expression of ENTPD5 protein (PMID 33348051)
- [the compound co-treated with Selenium deficiency] results in decreased expression of EPHX1L protein (PMID 33348051)
- [the compound co-treated with Selenium deficiency] results in increased expression of EPHX2 protein (PMID 33348051)
- [the compound co-treated with Selenium deficiency] results in decreased expression of ETFA protein (PMID 33348051)
- [the compound co-treated with Selenium deficiency] results in decreased expression of ETFDH protein (PMID 33348051)
- [the compound co-treated with Selenium deficiency] results in increased expression of EZR protein (PMID 33348051)
- [the compound co-treated with Selenium deficiency] results in decreased expression of FABP1 protein (PMID 33348051)
- [the compound co-treated with Selenium deficiency] results in decreased expression of FAH protein (PMID 33348051)
- [the compound co-treated with Selenium deficiency] results in increased expression of FBLN5 protein (PMID 33348051)
- [the compound co-treated with Selenium deficiency] results in increased expression of FBN1 protein (PMID 33348051)
- [the compound co-treated with Selenium deficiency] results in decreased expression of FBP1 protein (PMID 33348051)
- [the compound co-treated with Selenium deficiency] results in increased expression of FBXO22 protein (PMID 33348051)
- [the compound co-treated with Selenium deficiency] results in decreased expression of FGA protein (PMID 33348051)
- [the compound co-treated with Selenium deficiency] results in decreased expression of FGB protein (PMID 33348051)
- [the compound co-treated with Selenium deficiency] results in decreased expression of FGG protein (PMID 33348051)
- [the compound co-treated with Selenium deficiency] results in increased expression of FHL2 protein (PMID 33348051)
- [the compound co-treated with Selenium deficiency] results in increased expression of FLNA protein (PMID 33348051)
- [the compound co-treated with Selenium deficiency] results in increased expression of FLNB protein (PMID 33348051)
- [the compound co-treated with Selenium deficiency] results in increased expression of FMNL1 protein (PMID 33348051)
- [the compound co-treated with Selenium deficiency] results in increased expression of FMO3 protein (PMID 33348051)
- [the compound co-treated with Selenium deficiency] results in increased expression of FN1 protein (PMID 33348051)
- [the compound co-treated with Selenium deficiency] results in decreased expression of FTCD protein (PMID 33348051)
- [the compound co-treated with Selenium deficiency] results in increased expression of FTH1 protein (PMID 33348051)
- [the compound co-treated with Selenium deficiency] results in decreased expression of GAA2 protein (PMID 33348051)
- [the compound co-treated with Selenium deficiency] results in decreased expression of GAMT protein (PMID 33348051)
- [the compound co-treated with Selenium deficiency] results in decreased expression of GANC protein (PMID 33348051)
- [the compound co-treated with Selenium deficiency] results in decreased expression of GAPDH protein (PMID 33348051)
- [the compound co-treated with Selenium deficiency] results in increased expression of GAR1 protein (PMID 33348051)
- [the compound co-treated with Selenium deficiency] results in decreased expression of GATM protein (PMID 33348051)
- [the compound co-treated with Selenium deficiency] results in decreased expression of GBE1 protein (PMID 33348051)
- [the compound co-treated with Selenium deficiency] results in decreased expression of GC protein (PMID 33348051)
- [the compound co-treated with Selenium deficiency] results in increased expression of GCLC protein (PMID 33348051)
- [the compound co-treated with Selenium deficiency] results in increased expression of GDI1 protein (PMID 33348051)
- [the compound co-treated with Selenium deficiency] results in increased expression of GDPD1 protein (PMID 33348051)
- [the compound co-treated with Selenium deficiency] results in decreased expression of GGACT protein (PMID 33348051)
- [the compound co-treated with Selenium deficiency] results in decreased expression of GLDC protein (PMID 33348051)
- [the compound co-treated with Selenium deficiency] results in decreased expression of GLUL protein (PMID 33348051)
- [the compound co-treated with Selenium deficiency] results in decreased expression of GNMT protein (PMID 33348051)
- [the compound co-treated with Selenium deficiency] results in decreased expression of GOT2 protein (PMID 33348051)
- [the compound co-treated with Selenium deficiency] results in decreased expression of GPI protein (PMID 33348051)
- [Selenium deficiency co-treated with the compound] results in decreased activity of GPT protein (PMID 33348051)
- [Selenium deficiency co-treated with the compound] results in decreased expression of GPX1 mRNA (PMID 34116104)
- [Selenium deficiency co-treated with the compound] results in decreased expression of GPX3 mRNA (PMID 34116104)
- [the compound co-treated with Selenium deficiency] results in decreased expression of GPX4 protein (PMID 33348051)
- [the compound co-treated with Selenium deficiency] results in decreased expression of GRHPR protein (PMID 33348051)
- [the compound co-treated with Selenium deficiency] results in decreased expression of GSTK1 protein (PMID 33348051)
- [the compound co-treated with Selenium deficiency] results in decreased expression of GSTM2 protein (PMID 33348051)
- [the compound co-treated with Selenium deficiency] results in increased expression of GSTT1L protein (PMID 33348051)
- [the compound co-treated with Selenium deficiency] results in decreased expression of GYS2 protein (PMID 33348051)
- [the compound co-treated with Selenium deficiency] results in decreased expression of HAAO protein (PMID 33348051)
- [the compound co-treated with Selenium deficiency] results in decreased expression of HADH protein (PMID 33348051)
- [the compound co-treated with Selenium deficiency] results in decreased expression of HAO1 protein (PMID 33348051)
- [the compound co-treated with Selenium deficiency] results in decreased expression of HBAA protein (PMID 33348051)
- [the compound co-treated with Selenium deficiency] results in increased expression of HECTD1 protein (PMID 33348051)
- [the compound co-treated with Selenium deficiency] results in increased expression of HEXB protein (PMID 33348051)
- [the compound co-treated with Selenium deficiency] results in decreased expression of HGD protein (PMID 33348051)

Compound: Aflatoxin B1 (MeSH D016604)
